Scheme showing the main alterations found in aging neurons in vitro
Increased exosome secretion in neurons aging in vitro by NPC1-mediated endosomal cholesterol buildup. Francesc X Guix, et al. Life Sci Alliance. 2021 Aug;4(8):e202101055. PMC8321659, F9

(1) The activation of the AKT-mTOR pathway during neuronal aging triggers the degradation of the intracellular cholesterol transporter Niemann Pick disease, type C protein (NPC1), what induces the accumulation of cholesterol in endosomal compartments. (2) This in turn induces multivesicular bodies (MVBs) to generate a higher number of intraluminal vesicles (ILVs, called exosomes when they are secreted) in their lumen. (3) Decreased levels of NPC1 provoke a low endosome-to-ER cholesterol transport, what triggers the activation of the Sterol regulatory element-binding proteins through the Golgi and its translocation to the nucleus. There, sterol regulatory element-binding protein activates the transcription of the microRNA miR-33 located in the intronic region of the Srebf2 gene, after binding its sterol response element (SRE). (4) miR-33 blocks the synthesis of NPC1 by targeting its mRNA, what aggravates the accumulation of endosomal cholesterol and the formation of ILVs.

Text mining of the figure suggests these Homo sapiens genes: MTOR, NPC1, SREBF2
Text mining of the figure suggests these Mus musculus genes: Mtor, Npc1, Srebf2
